CDKL1
Organism: Homo sapiens
Identifier: Q00532
Protein name: Cyclin-dependent kinase-like 1

Regulation collected from pathway and interaction resources:
Signalling regulators without a cited paper, each activates CDKL1: LTF [Wang]
AR (Androgen receptor) regulates transcription of CDKL1 [HTRIdb; PMID 20610535]
E2F4 (Transcription factor E2F4) regulates transcription of CDKL1 [HTRIdb; PMID 17531812]
FOXP3 (Forkhead box protein P3) regulates transcription of CDKL1 [HTRIdb; PMID 20554955]

Intercellular roles and location: intracellular, receptor